Reaction: CMP (MNXM1103302) + GT1b (MNXM732824) = CMP-N-acetylneuraminate (MNXM728327) + GD1a (MNXM729484)
Not balanced or not checked.
Compounds:
- CMP (MNXM1103302; chebi:60377), C9H12N3O8P, charge -2, SMILES NC1=NC(=O)N([C@@H]2O[C@H](COP(=O)([O-])[O-])[C@@H](O)[C@H]2O)C=C1
- GT1b (MNXM732824; keggG:G00116)
- CMP-N-acetylneuraminate (MNXM728327; keggG:G10616)
- GD1a (MNXM729484; keggG:G00111), C67H113N4O39*, charge 0, SMILES [*]C(=O)N[C@@H](CO[C@@H]1O[C@H](CO)[C@@H](O[C@@H]2O[C@H](CO)[C@H](O[C@@H]3O[C@H](CO)[C@H](O)[C@H](O[C@@H]4O[C@H](CO)[C@H](O)[C@H](O[C@]5(C(=O)O)C[C@H](O)[C@@H](NC(C)=O)[C@H]([C@H](O)[C@H](O)CO)O5)[C@H]4O)[C@H]3NC(C)=O)[C@H](O[C@]3(C(=O)O)C[C@H](O)[C@@H](NC(C)=O)[C@H]([C@H](O)[C@H](O)CO)O3)[C@H]2O)[C@H](O)[C@H]1O)[C@H](O)/C=C/CCCCCCCCCCCCC

The same reaction in each source database:
- KEGG: CMP-N-acetylneuraminate + GD1a <=> CMP + GT1b

Names: alpha-N-acetylneuraminate alpha-2,8-sialyltransferase
EC numbers: 2.4.3.8 (alpha-N-acetylneuraminate alpha-2,8-sialyltransferase)
Source identifiers: KEGG R06000
MetaNetX MNXR148893
